Strategic Synthesis of ‘Picket Fence’ Porphyrins Based on Nonplanar Macrocycles
PMC8048935
